PRMT6 (Homo sapiens): relations recorded in Comparative Toxicogenomics Database
This database curates links between chemicals and genes. Its gene-to-gene pairs are inferred by rule, often only because both genes are linked to the same chemical, so the cited papers may not show a direct effect.

PRMT6 controls expression of SRCIN1 [PMID 27506785].
PRMT6 is affected by 17beta-estradiol [PMID 25210133, 31614463]; 2-methylcholine [PMID 21179406]; Arsenic [PMID 25304211, 32525701]; FR900359 [PMID 37730182]; Resveratrol [PMID 19371625]; S-adenosyl-L-homocysteine [PMID 33577917]; acrylamide [PMID 32763439]; aflatoxin B1 [PMID 27153756]; all-trans-retinoic acid [PMID 33167477]; aristolochic acid A [PMID 33212167]; atrazine [PMID 22378314]; avobenzone [PMID 31016361]; benzo[a]pyrene [PMID 27901495]; benzo[a]pyrene diol epoxide I [PMID 20382639]; berberine [PMID 27311644]; bisphenol A [PMID 25181051, 26063408, 29275510, 33221593, 34973380]; cocaine [PMID 27506785]; copper(II) sulfate [PMID 19549813]; cyclosporin A [PMID 20106945, 25562108]; ethyl methanesulfonate [PMID 23649840]; formaldehyde [PMID 20655997]; iron dichloride [PMID 35984750]; lead(0) [PMID 19921347]; methyl methanesulfonate [PMID 23649840]; methylmercury chloride [PMID 28001369].
PRMT6 is affected by methylparaben [PMID 31745603]; paraquat [PMID 23613995]; ribavirin [PMID 34919946]; trichostatin A [PMID 28542535]; tunicamycin [PMID 22378314]; urethane [PMID 28818685]; valproic acid [PMID 23179753]; zearalenone [PMID 32119988].